ACAT1
Type: protein
Organism: Homo sapiens
Identifier: P24752
Protein name: Acetyl-CoA acetyltransferase, mitochondrial

Targets:
- ACAT1 up-regulates the activity of ME1 by acetylation at Lys337. PMID 31735643
- ACAT1 down-regulates the activity of IDH2 by acetylation at Lys413. PMID 34289383
- ACAT1 down-regulates the activity of PDHA1 by acetylation. PMID 34289383
- ACAT1 down-regulates the activity of PDHA2 by acetylation. PMID 34289383
- ACAT1 down-regulates the activity of PDP1 by acetylation. PMID 34289383
- ACAT1 up-regulates the quantity of acetyl-CoA(4-) (small molecule) by chemical modification. PMID 31268215
- ACAT1 down-regulates the quantity of acetoacetyl-CoA(4-) (small molecule) by chemical modification. PMID 31268215
- ACAT1 down-regulates the quantity of acetyl-CoA(4-) (small molecule) by chemical modification. PMID 31268215
- ACAT1 down-regulates the quantity of coenzyme A(4-) (small molecule) by chemical modification. PMID 31268215
- ACAT1 up-regulates the quantity of acetoacetyl-CoA(4-) (small molecule) as its precursor. PMID 31268215
- ACAT1 up-regulates the quantity of coenzyme A(4-) (small molecule) as its precursor. PMID 31268215